Left side:
- N-hexadecanoylsphing-4-enine [N-hexadecanoylsphingosine]: CHEBI:72959; formula C34H67NO3, charge 0; SMILES CCCCCCCCCCCCC/C=C/[C@@H](O)[C@H](CO)NC(=O)CCCCCCCCCCCCCCC
- ATP [ATP(4−)]: CHEBI:30616; formula C10H12N5O13P3, charge -4; SMILES Nc1ncnc2c1ncn2[C@@H]1O[C@H](COP(=O)([O-])OP(=O)([O-])OP(=O)([O-])[O-])[C@@H](O)[C@H]1O
Right side:
- N-(hexadecanoyl)-sphing-4-enine-1-phosphate [N-hexadecanoylsphingosine 1-phosphate(2−)]: CHEBI:72963; formula C34H66NO6P, charge -2; SMILES CCCCCCCCCCCCC/C=C/[C@@H](O)[C@H](COP(=O)([O-])[O-])NC(=O)CCCCCCCCCCCCCCC
- ADP [ADP(3−)]: CHEBI:456216; formula C10H12N5O10P2, charge -3; SMILES Nc1ncnc2c1ncn2[C@@H]1O[C@H](COP(=O)([O-])OP(=O)([O-])[O-])[C@@H](O)[C@H]1O
- H(+) [hydron]: CHEBI:15378; formula H, charge 1; SMILES [H+]
Reaction SMILES (left to right): CCCCCCCCCCCCC/C=C/[C@@H](O)[C@H](CO)NC(=O)CCCCCCCCCCCCCCC.NC1=NC=NC2=C1N=CN2[C@@H]1O[C@H](COP(=O)([O-])OP(=O)([O-])OP(=O)([O-])[O-])[C@@H](O)[C@H]1O>>CCCCCCCCCCCCC/C=C/[C@@H](O)[C@H](COP(=O)([O-])[O-])NC(=O)CCCCCCCCCCCCCCC.NC1=NC=NC2=C1N=CN2[C@@H]1O[C@H](COP(=O)([O-])OP(=O)([O-])[O-])[C@@H](O)[C@H]1O.[H+]
Status: approved, chemically balanced.

Enzymes curated in Swiss-Prot (3 proteins, 3 organisms):
- Homo sapiens (Human): CERK, Ceramide kinase (Q8TCT0; physiological direction left-to-right; experimental; PMID:16269826, PMID:17392267)
- Mycobacterium tuberculosis (strain CDC 1551 / Oshkosh): dagK, Diacylglycerol kinase (P9WP28; physiological direction left-to-right; experimental; PMID:16689792)
- Mus musculus (Mouse): Cerk, Ceramide kinase (Q8K4Q7; physiological direction left-to-right; by similarity)

Literature: PMID:16689792, PMID:16269826

These participants make up RHEA:46340: N-hexadecanoylsphing-4-enine + ATP = N-(hexadecanoyl)-sphing-4-enine-1-phosphate + ADP + H(+)
Gene Ontology function: GO:0001729 ceramide kinase activity
Specific form of: an N-acylsphing-4-enine + ATP = an N-acylsphing-4-enine 1-phosphate + ADP + H(+) (RHEA:17929)
